bace1 (ZFIN:ZDB-GENE-040426-1835)
Organism: Danio rerio
Type: Gene Ontology causal activity model

Annotated activities:
- bace1 acts causally upstream of or within myelination in peripheral nervous system [PMID 23637177]
- bace1 acts causally upstream of or within positive regulation of myelination [PMID 23406323]